MNXR195621: methionine S-methyltransferase

Reaction: S-adenosyl-L-homocysteine (MNXM1102167) + S-methyl-L-methionine (MNXM681265) = (S)-S-adenosyl-L-methionine (MNXM1363766) + L-methionine (MNXM738804)
Mass and charge balanced.
Compounds:
- S-adenosyl-L-homocysteine (MNXM1102167; chebi:57856), C14H20N6O5S, charge 0, SMILES NC1=NC=NC2=C1N=CN2[C@@H]1O[C@H](CSCC[C@H]([NH3+])C(=O)[O-])[C@@H](O)[C@H]1O
- S-methyl-L-methionine (MNXM681265; chebi:58252), C6H14NO2S, charge 1, SMILES C[S+](C)CC[C@H]([NH3+])C(=O)[O-]
- (S)-S-adenosyl-L-methionine (MNXM1363766; chebi:142094), C15H23N6O5S, charge 1, SMILES C[S@@+](CC[C@H]([NH3+])C(=O)[O-])C[C@H]1O[C@@H](N2C=NC3=C2N=CN=C3N)[C@H](O)[C@@H]1O
- L-methionine (MNXM738804; chebi:57844), C5H11NO2S, charge 0, SMILES CSCC[C@H]([NH3+])C(=O)[O-]
EC numbers: 2.1.1.12 (methionine S-methyltransferase)

The same reaction in each source database:
- SABIO-RK 1034: L-Methionine + S-Adenosyl-L-methionine = S-Adenosyl-L-homocysteine + S-Methyl-L-methionine
